# phosphofurin acidic cluster sorting protein 2
KEGG ortholog K23294
Symbol: PACS2

Diseases
* Early infantile epileptic encephalopathy (H00606)

Functional classification
* KEGG Orthology (KO) > Brite Hierarchies > Protein families: genetic information processing > Membrane trafficking
* Membrane trafficking > Autophagy > Other autophagy associated proteins > ER-mitochondria tethering complex

Genes in model organisms
* Homo sapiens (human): PACS2
* Mus musculus (house mouse): Pacs2
* Drosophila melanogaster (fruit fly): KrT95D
* Caenorhabditis elegans (nematode): pacs-1
* Rattus norvegicus (rat): Pacs2
* Danio rerio (zebrafish): zmp:0000000755, si:ch211-126j24.1, pacs2

References
* Simmen T et al. PACS-2 controls endoplasmic reticulum-mitochondria communication and Bid-mediated apoptosis. EMBO J 24:717-29 (2005) PMID:15692567
